Subunit: PML
Organism: Homo sapiens

Complexes listed under this subunit:
PML x2 [PDB; PDB:8j2p, PDB:8ytc, PDB:2mvw, PDB:6imq, PDB:5yuf]